Tnfrsf8
Organism: Mus musculus
Protein name: Tumor necrosis factor receptor superfamily member 8

Receptors in cell-cell communication lists:
1. Tnfsf8 (Tumor necrosis factor ligand superfamily member 8): listed by Baccin 2020, OmniPath ligrecextra; most lists have ligand and receptor the other way round; membrane ligand; curators' verdict: not expressed; PMID 11754357, 8391931, 10768840